Organism: Alcanivorax borkumensis (strain ATCC 700651 / DSM 11573 / NCIMB 13689 / SK2)

Sub-pathway: thiamine phosphate from 4-amino-2-methyl-5-diphosphomethylpyrimidine and 4-methyl-5-(2-phosphoethyl)-thiazole
Step 1 of 1: Thiamine-phosphate synthase, gene thiE (ABO_0355), UniProt Q0VSP5, EC 2.5.1.3
  2-[(2R,5Z)-2-carboxy-4-methylthiazol-5(2H)-ylidene]ethyl phosphate + 4-amino-2-methyl-5-(diphosphooxymethyl)pyrimidine + 2 H(+) = thiamine phosphate + CO2 + diphosphate [RHEA:47844]
  2-(2-carboxy-4-methylthiazol-5-yl)ethyl phosphate + 4-amino-2-methyl-5-(diphosphooxymethyl)pyrimidine + 2 H(+) = thiamine phosphate + CO2 + diphosphate [RHEA:47848]
  4-methyl-5-(2-phosphooxyethyl)-thiazole + 4-amino-2-methyl-5-(diphosphooxymethyl)pyrimidine + H(+) = thiamine phosphate + diphosphate [RHEA:22328]
  Cofactors: Mg(2+)
  Evidence for the pathway: by sequence model

Pathway: thiamine diphosphate biosynthesis (cofactor biosynthesis) in Alcanivorax borkumensis (strain ATCC 700651 / DSM 11573 / NCIMB 13689 / SK2).
